Pathway: UMP biosynthesis via de novo pathway
Organism: Shewanella oneidensis (strain ATCC 700550 / JCM 31522 / CIP 106686 / LMG 19005 / NCIMB 14063 / MR-1)

Class: Pyrimidine metabolism

Sub-pathway: (S)-dihydroorotate from bicarbonate
Step 1 of 3: Carbamoyl phosphate synthase small chain, gene carA (SO_1141), UniProt Q8EHS6, EC 6.3.5.5
  hydrogencarbonate + L-glutamine + 2 ATP + H2O = carbamoyl phosphate + L-glutamate + 2 ADP + phosphate + 2 H(+) [RHEA:18633]
  L-glutamine + H2O = L-glutamate + NH4(+) [RHEA:15889]
  Evidence for the pathway: by sequence model
Step 3 of 3: Dihydroorotase, gene pyrC (SO_3695), UniProt Q8EB40, EC 3.5.2.3
  (S)-dihydroorotate + H2O = N-carbamoyl-L-aspartate + H(+) [RHEA:24296]
  Cofactors: Zn(2+)
  Evidence for the pathway: by sequence model

Sub-pathway: orotate from (S)-dihydroorotate (quinone route)
Step 1 of 1: Dihydroorotate dehydrogenase (quinone), gene pyrD (SO_2592), UniProt Q8EDZ8, EC 1.3.5.2
  (S)-dihydroorotate + a quinone = orotate + a quinol [RHEA:30187]
  Cofactors: FMN
  Location: Cell membrane; Peripheral membrane protein
  Evidence for the pathway: by sequence model

Sub-pathway: UMP from orotate
Step 1 of 2: Orotate phosphoribosyltransferase, gene pyrE (SO_4255), UniProt Q8E9L5, EC 2.4.2.10
  orotidine 5'-phosphate + diphosphate = orotate + 5-phospho-alpha-D-ribose 1-diphosphate [RHEA:10380]
  Cofactors: Mg(2+)
  Function: Catalyzes the transfer of a ribosyl phosphate group from 5-phosphoribose 1-diphosphate to orotate, leading to the formation of orotidine monophosphate (OMP).
  Evidence for the pathway: by sequence model
Step 2 of 2: Orotidine 5'-phosphate decarboxylase, gene pyrF (SO_2398), UniProt Q8EEI4, EC 4.1.1.23
  orotidine 5'-phosphate + H(+) = UMP + CO2 [RHEA:11596]
  Evidence for the pathway: by sequence model
